Pathway figure: Inflammatory and metabolic dysregulation pathways driving CRHM syndrome
Paper: Pathophysiology and emerging biomarkers of cardiovascular-renal-hepato-metabolic syndrome. John Nzobokela, et al. Front Cardiovasc Med. 2025;12(NA). PMC12605086, F4
Automatic matches of the figure's words to Homo sapiens gene names (unchecked): CHUK, IKBKB, IKBKG, IKBKE, TBK1, NFKB1, MAPK8, MAPK9, MAPK10, AKT1, AKT2, AKT3, PIK3CA, PIK3CB, PIK3CD, PIK3CG, PIK3R3, PIK3R4, PIK3R5, PIK3R6, PIK3R1, PIK3R2, SLC2A4, IL6, TNF, CCL2, MTOR, RPTOR, FOXO1, PCK2, G6PC1, G6PC2, G6PC3

Caption: Inflammatory and metabolic dysregulation pathways driving CRHM syndrome. In obese individuals, increased FFAs and activation of immune cells (M1 macrophages) stimulate inflammatory pathways such as NF-κB and JNK in adipocytes, resulting to mitochondrial dysfunction, ER stress, and reduced glucose uptake due to impaired PI3K/AKT signaling and decreased GLUT4 activity. These adipocytes release pro-inflammatory cytokines (IL-6, TNF-α, MCP-1), which further impair insulin signaling in hepatocytes. In the liver, this results in activation of gluconeogenic enzymes (PEPCK, G6Pase) and lipid metabolism regulators (SREBP-1C, mTORC-1), promoting increased VLDL production, hyperglycemia, and dyslipidemia. IR indicate insulin receptor; IRS1/2, insulin receptor substrate 1/2; TNFR, tumor necrosis factor receptor; TNF-α, tumor necrosis factor-alpha; TLR4/2, toll-like receptor 4/2; FFA, free fatty acids; IKK, inhibitor of nuclear factor kappa-B Kinase; PI3K/AKT, phosphoinositide 3-kinase/protein kinase B pathway; NF-κB, nuclear factor kappa-light-chain-enhancer of activated B Cells; ER, endoplasmic reticulum; ROS, reactive oxygen species; IL-6, interleukin-6; IFN-γ, interferon-gamma; TGF-β, transforming growth factor beta; MCP-1, monocyte chemoattractant protein-1; IL-6, interleukin-6; VLDL, very low-density lipoprotein. Created using Biorender, licensed under Academic License
